Divinylprotochlorophyllide (cpd08631) in ModelSEED biochemistry

formula C35H29MgN4O5, charge -1, mass 608.0; SMILES C=CC1=C(C)/C2=C/c3c(C=C)c(C)c4[n]3[Mg]35<-[N]2=C1/C=c1/c(=C)c2c([n]13)/C(=c1/c(CCC(=O)[O-])c(C)/c([nH]->51)=C/4)C(C(=O)OC)C2=O; InChIKey AGAKUMCPFPALHX-KKNVGXODSA-M

Synonyms: 2,4-Divinylprotochlorophyllide; 3,8-divinyl protochlorophyllide a; Mg-2,4-Divinyl-phaeoporphyrin a5-monomethylester; divinyl protochlorophyllide a

KEGG C11831; MetaCyc DIVINYL-PROTOCHLOROPHYLLIDE-A; BiGG dvpchlld

Formed in:
- NADPH + O2 + H+ + 13(1)-Oxo-Mg-protoporphyrin IX 13-monomethyl ester => 2 H2O + NADP + Divinylprotochlorophyllide (rxn04154, EC 1.14.13.81)
- 13(1)-Oxo-Mg-protoporphyrin IX 13-monomethyl ester <=> 2 H+ + Divinylprotochlorophyllide (rxn04157)
- NADP + Divinyl chlorophyllide a <=> NADPH + H+ + Divinylprotochlorophyllide (rxn04162, EC 1.3.1.33)
- 13(1)-Oxo-Mg-protoporphyrin IX 13-monomethyl ester + A <=> Divinylprotochlorophyllide + AH2 (rxn11667)
- NAD + 13(1)-Oxo-Mg-protoporphyrin IX 13-monomethyl ester <=> NADH + H+ + Divinylprotochlorophyllide (rxn11942)
- 3 NADPH + 3 O2 + 3 H+ + Mg-Protoporphyrin IX 13-monomethyl ester => 5 H2O + 3 NADP + Divinylprotochlorophyllide (rxn23456, EC 1.14.13.81)
- NADPH + 13(1)-Oxo-Mg-protoporphyrin IX 13-monomethyl ester <=> NADP + 3 H+ + Divinylprotochlorophyllide (rxn25162, EC 1.14.13.-)
- NADPH + O2 + 13(1)-Oxo-Mg-protoporphyrin IX 13-monomethyl ester <=> NADP + Divinylprotochlorophyllide (rxn30855)
- monovinyl protochlorophyllide a + 2 Oxidized-ferredoxins <=> 2 H+ + Divinylprotochlorophyllide + 2 Reduced-ferredoxins (rxn42590)
- S-Adenosyl-L-methionine + 13(1)-Oxo-Mg-protoporphyrin IX 13-monomethyl ester <=> L-Methionine + H+ + 5'-Deoxyadenosine + Divinylprotochlorophyllide (rxn43329)
- 2 ADP + 2 Phosphate + Divinyl chlorophyllide a + 2 Oxidized-ferredoxins <=> 2 H2O + 2 ATP + Divinylprotochlorophyllide + 2 Reduced-ferredoxins (rxn45223)
- NADP + Divinyl chlorophyllide a <=> NADPH + H+ + Divinylprotochlorophyllide + hn (rxn46549)
- H2O + 3 S-Adenosyl-L-methionine + Mg-Protoporphyrin IX 13-monomethyl ester <=> 3 L-Methionine + 3 H+ + 3 5'-Deoxyadenosine + Divinylprotochlorophyllide (rxn46812, EC 1.21.98.3)
Consumed in:
- 2 H+ + Divinylprotochlorophyllide <=> Protochlorophyllide (rxn04158)
- NADPH + H+ + Divinylprotochlorophyllide <=> NADP + Protochlorophyllide (rxn04705, EC 1.3.1.75)
- NADPH + H+ + Divinylprotochlorophyllide <=> NADP + monovinyl protochlorophyllide a (rxn26528, EC 1.3.1.75)
- NADPH + 2 H+ + Divinylprotochlorophyllide <=> NADP + Monovinyl Chlorophyllide (rxn34015, EC 1.3.1.75)
- NADPH + H+ + Divinylprotochlorophyllide + photon (417 to 472 nm, indigo/blue) <=> NADP + Divinyl chlorophyllide a (rxn35390)
- NADPH + H+ + Divinylprotochlorophyllide + photon (608 to 666 nm, orange/red) <=> NADP + Divinyl chlorophyllide a (rxn35391)
- Divinylprotochlorophyllide + Acceptor <=> chlorophyll c2 + Donor-H2 (rxn41322)